Caption: Transcriptomics links fruit cracking to differentially expressed metabolic gene expression. This diagram illustrates the transcriptional changes of genes mediating the JA pathway (A) and surface wax synthesis pathway (B). Genes and their relative transcriptional changes in cracked and normal jujube fruits are shown (cutoff: P < 0.05).
Paper: Cracking of jujube fruits is associated with differential expression of metabolic genes. Yaling Liu, et al. FEBS Open Bio. 2020 Sep;10(9):1765-1773. PMC7459416, F5
Pathway figure: Transcriptomics links fruit cracking to differentially expressed metabolic gene expression
